Pathway: dTTP biosynthesis
Organism: Psychrobacter cryohalolentis (strain ATCC BAA-1226 / DSM 17306 / VKM B-2378 / K5)

Class: Pyrimidine metabolism

Member: Thymidylate synthase, gene thyA (Pcryo_2314), UniProt Q1Q8B2, EC 2.1.1.45
  dUMP + (6R)-5,10-methylene-5,6,7,8-tetrahydrofolate = 7,8-dihydrofolate + dTMP [RHEA:12104]
  Location: Cytoplasm
  Function: Catalyzes the reductive methylation of 2'-deoxyuridine-5'-monophosphate (dUMP) to 2'-deoxythymidine-5'-monophosphate (dTMP) while utilizing 5,10-methylenetetrahydrofolate (mTHF) as the methyl donor and reductant in the reaction, yielding dihydrofolate (DHF) as a by-product. This enzymatic reaction provides an intracellular de novo source of dTMP, an essential precursor for DNA biosynthesis.
  Evidence for the pathway: by sequence model
